 L-xylulose kinase (L-xylulose/3-keto-L-gulonate kinase, lyx, UniProt P37677)

Organism: Escherichia coli K-12
EC: 2.7.1.-; 2.7.1.53
Copies in the complex: 2

Function
Involved in phosphotransferase activity, alcohol group as acceptor. Catalyzes the phosphorylation of L-xylulose and 3-keto- L-gulonate. Is involved in L-lyxose utilization via xylulose, and may also be involved in the utilization of 2,3-diketo-L-gulonate.

Reactions catalysed
3-Dehydro-L-gulonate + Adenosine triphosphate => 3-keto-L-gulonate 6-phosphate + Adenosine diphosphate + Hydrogen Ion
L-Threo-2-pentulose + Adenosine triphosphate => Xylulose 5-phosphate + Adenosine diphosphate
L-xylulose + Adenosine triphosphate => L-xylulose -5-phosphate + Adenosine diphosphate + Hydrogen Ion